Slc35d3 (MGI:MGI:1923407)
Organism: Mus musculus
Type: Gene Ontology causal activity model

Annotated activities:
- Slc35d3 acts causally upstream of or within regulation of vesicle-mediated transport [PMID 24550737]
- Slc35d3 acts causally upstream of or within energy homeostasis [PMID 24550737]
- Slc35d3 has protein binding; input Drd1 [PMID 24550737]
Other statements:
- Slc35d3 (located in early endosome) [PMID 24550737]
- Slc35d3 (located in endoplasmic reticulum) [PMID 24550737]